octanoylcarnitine
Homo sapiens, Comparative Toxicogenomics Database, MeSH C008698

Effects on cell and tissue processes:
- [Ribavirin affects amine metabolic process] which results in decreased abundance of octanoylcarnitine, in Lung, Cell Line, Tumor (PMID 36529159)
- [gypenoside affects carnitine metabolic process] which results in increased abundance of octanoylcarnitine, in Liver, Cell Line, Tumor (PMID 37604220)
- [[Plasticizers co-treated with Cosmetics co-treated with Flame Retardants co-treated with perfluorooctanoic acid co-treated with Phytoestrogens] affects carnitine metabolic process] which affects the abundance of octanoylcarnitine, in MCF-7 Cells (PMID 33325755)
